L-phenylalanine biosynthesis in Mycobacterium tuberculosis (strain CDC 1551 / Oshkosh)

Class: Amino-acid biosynthesis

Sub-pathway: phenylpyruvate from prephenate
Step 1 of 1: Prephenate dehydratase, gene pheA (MT3946), UniProt P9WIC2, EC 4.2.1.51
  prephenate + H(+) = 3-phenylpyruvate + CO2 + H2O [RHEA:21648]
